Automatic matches of the figure's words to Homo sapiens gene names (unchecked): CARD9, IRGM, REL, MUC19, ICAM3, ICAM1, ICOSLG, IL2RA, ICOS, CCL20, TAGAP, TGFA
Automatic matches of the figure's words to Mus musculus gene names (unchecked): Card9, Rel, Muc19, Tht, Ty, Icam1, Il2ra, Icos, Ccl20, Tagap, Tgfa, ap, tk, Il22

Caption: Schematic representation of the genes and pathways associated with Crohn's disease pathogenesis. The ongoing inflammatory response in the gastrointestinal tract in patients with Crohn's disease (CD) is thought to be caused by an aberrant immune response to commensal microflora in the gut. In patients with CD, defects in first defense mechanisms (that is, disrupted epithelial and mucosal barrier) contribute to increased bacterial penetration (MUC1 and MUC19). Genes involved in pattern recognition (NOD2, TLR4 and CARD9) suggest an increased response of antigen-presenting cells to commensal microbes. Consequently, the NF-кB cascade is activated (TNFSF15), leading to production of pro-inflammatory cytokines. Association of REL and UBE2L3 suggest an impaired NF-кB negative feedback. Antigen-presenting cells migrate to Peyer's patches (intestinal mesenteric lymph nodes) (TNFSF11) to present antigens and stimulate T-cell proliferation (IL2RA and TAGAP) and differentiation. T cells of patients with CD, in turn, respond more intensely. Th0 cells are stimulated to differentiate into T-cell subtypes regulated by a variety of the produced cytokines and their receptors. Th17 cells are involved in many immune-related diseases, and they are activated through IL-23R, which, in turn, activates the JAK-STAT-TYK (Janus kinase- signal transducer and activator of transcription-tyrosine kinase) pathway that enhances pro-inflammatory cytokine production (JAK2, STAT3 and TYK2). Th1 and Th17 cells are pro-inflammatory, whereas Treg cells downregulate the immune response. Another major contribution to CD pathogenesis comes from autophagy. In autophagosomes, intracellular components, including phagocytosed microbes, are degraded, after which their antigens are presented to CD4+ cells. Autophagy is at least partly regulated by the CD risk genes ATG16L1, IRGM and VAMP3. The activation of CD4+ cells leads to the production of pro-inflammatory cytokines and the maintenance of the inflammation. All the displayed processes could finally lead to homing of leukocytes to inflammation sites (ICAM1,3, CCR cluster), and neutrophil recruitment. Consequently, chronic inflammation, ulceration and deeper microbial penetrance occur. The known associated genes are shown in red. Table 1 summarizes the associated loci shown here. CCL20, chemokine (C-C motif) ligand 20; ICOS, inducible T-cell co-stimulator; MDP, muramyl dipeptide; NF, nuclear factor; TCR, T-cell receptor; TGF, transforming growth factor; TGFBR, TGF β receptor; Th, T helper cell; TNF, tumor necrosis factor; Treg, regulatory T cell.
Paper: The quest for genetic risk factors for Crohn's disease in the post-GWAS era. Karin Fransen, et al. Genome Med. 2011;3(2):13-13. PMC3092098, F1
Pathway figure: The genes and pathways associated with Crohn's disease pathogenesis
